Automatic matches of the figure's words to Homo sapiens gene names (unchecked): MAPK11, MAPK14, MAPK1, MAPK3, FFAR1, SOST, KRAS, HRAS, NRAS, MAPK12, MAPK13

Caption: Schematic representation of TZD action in osteocytes. TZDs activate two distinct signaling pathways. TZDs bind GPR40 and rapidly activate Erk1/2 and p38 through a Ras-dependent mechanism. This pathway leads to recruitment of Bax to the outer membrane of the mitochondria and osteocyte apoptosis. TZDs also bind to PPARγ, and this results in activation of the sclerostin gene (SOST) and sclerostin up-regulation.
Paper: Thiazolidinediones Induce Osteocyte Apoptosis by a G Protein-coupled Receptor 40-dependent Mechanism. Aleksandra Mieczkowska, et al. J Biol Chem. 2012 Jul 6;287(28):23517-23526. PMC3390627, F9
Pathway figure: TZD action in osteocytes
